MNXR151298: 1-deoxycapsidiol 1-hydroxylase

Reaction: H(+) (MNXM1) + O2 (MNXM735438) + NADPH (MNXM738702) + 1-deoxycapsidiol (MNXM9611) = NADP(+) (MNXM5) + capsidiol (MNXM733415) + H2O (WATER)
Mass and charge balanced.
EC numbers: 1.14.14.149 (5-epiaristolochene 1,3-dihydroxylase)

The same reaction in each source database:
- SABIO-RK 7080: H+ + NADPH + O2 + 3-alpha-Hydroxy-5-epiaristolochene = H2O + NADP+ + Capsidiol
- ModelSEED rxn24015 (1-deoxycapsidiol 1-hydroxylase; RXN-4804.c): NADPH + O2 + H+ + 1-deoxy-capsidiol = H2O + NADP + Capsidiol
